Nogales2020 - Genome-scale metabolic network of Pseudomonas putida (iJN1462) (BioModels BIOMD0000001093): Transport reactions (part 5 of 7)
Organism: Pseudomonas putida
826 reactions and 461 genes.
The model assigns no subsystems; reactions are grouped by the KEGG pathway of their KEGG reaction, so a group may be only a fragment of its pathway.

reaction | equation | compartment | EC | gene rule | PMID
PLPSabctex: P putida exopolysacharide LPS   transport via ABC system  periplasm to extracellular | ATP [cytosol] + H2O [cytosol] + Lipopolysacharide LPS from P putida KT2440 [periplasm] -> ADP [cytosol] + H+ [cytosol] + Lipopolysacharide LPS from P putida KT2440 [extracellular space] + Phosphate [cytosol] | several | - | PP_0954 and lptB [PP_0953] and PP_0955 and PP_0982 and PP_0983 | -
PNTOtex: Pantothenate transport via diffusion (extracellular to periplasm) | (R)-Pantothenate [extracellular space] <-> (R)-Pantothenate [periplasm] | several | - | - | -
PNTOt4pp: Pantothenate sodium symporter (periplasm) | Sodium [periplasm] + (R)-Pantothenate [periplasm] -> Sodium [cytosol] + (R)-Pantothenate [cytosol] | several | - | PP_4524 | -
PPItex_1: Diphosphate transporter  periplasm | Diphosphate [extracellular space] <-> Diphosphate [periplasm] | several | - | oprP [PP_0037] | -
PPIuabcpp: Phosphate transport via ABC system  uptake  periplasm | ATP [cytosol] + H2O [cytosol] + Diphosphate [periplasm] -> ADP [cytosol] + H+ [cytosol] + Phosphate [cytosol] + Diphosphate [cytosol] | several | - | (PP_5327 and pstB-II [PP_5326] and PP_5328 and PP_5329) or (pstA [PP_2658] and pstB-I [PP_2659] and pstC [PP_2657] and pstS [PP_2656]) | -
PQQH2tpp: Pyrrolo quinoline quinone transport inner membrane | Reduced pyrroloquinoline-quinone [cytosol] <-> Reduced pyrroloquinoline-quinone [periplasm] | several | - | - | -
CYO4pp: Cytochrome c reductase  pqq dependent | 2 Ferricytochrome c [cytosol] + Reduced pyrroloquinoline-quinone [periplasm] -> 2 Ferrocytochrome c [cytosol] + Pyrroloquinoline-quinone [periplasm] | several | - | PP_2675 | -
CCPpp: Cytochrome c peroxidase | 2 Ferrocytochrome c [cytosol] + Hydrogen peroxide [periplasm] -> 2 Ferricytochrome c [cytosol] + 2 H2O [periplasm] | several | - | PP_2943 | -
CYO1_KT: Ubiquinol   cytochrome c reductase | 2 Ferricytochrome c [cytosol] + 2 H+ [cytosol] + Ubiquinol-8 [cytosol] -> 2 Ferrocytochrome c [cytosol] + 2 H+ [periplasm] + Ubiquinone-8 [cytosol] | several | - | petA [PP_1317] and petB [PP_1318] and petC [PP_1319] | -
CYTCAA3pp: Cytochrome c oxidase aa3  2 protons1 electron    periplasm | 2 Ferrocytochrome c [cytosol] + 2 H+ [cytosol] + 0.5 O2 [cytosol] -> 2 Ferricytochrome c [cytosol] + H2O [cytosol] + 2 H+ [periplasm] | several | - | PP_0103 and ctaD [PP_0104] and PP_0105 and PP_0106 | -
CYTCBB3pp: Cytochrome c oxidase bb3  05 protons1 electron    periplasm | 2 Ferrocytochrome c [cytosol] + H+ [cytosol] + 0.5 O2 [cytosol] -> 2 Ferricytochrome c [cytosol] + H2O [cytosol] + H+ [periplasm] | several | - | (ccoN-I [PP_4250] and ccoO-I [PP_4251] and ccoQ-I [PP_4252] and ccoP-I [PP_4253]) or (ccoN-II [PP_4255] and ccoO-II [PP_4256] and ccoQ-II [PP_4257] and ccoP-II [PP_4258]) | -
PQQtpp: Pyrrolo quinoline quinone transport inner membrane | Pyrroloquinoline-quinone [cytosol] <-> Pyrroloquinoline-quinone [periplasm] | several | - | - | -
PROGLYtex: L-Prolinylglycine transport via diffusion (extracellular to periplasm) | L-Prolinylglycine [extracellular space] <-> L-Prolinylglycine [periplasm] | several | - | opdP [PP_0883] | -
PROGLYabcpp: L-Prolinylglycine (Pro-Gly) transport via ABC system (periplasm) | ATP [cytosol] + H2O [cytosol] + L-Prolinylglycine [periplasm] -> ADP [cytosol] + H+ [cytosol] + Phosphate [cytosol] + L-Prolinylglycine [cytosol] | several | - | (dppA-I [PP_0882] or dppA-II [PP_0884] or dppA-III [PP_0885]) and dppB [PP_0881] and dppC [PP_0880] and dppD [PP_0879] and dppF [PP_0878] | -
PROtex: L-proline transport via diffusion (extracellular to periplasm) | L-Proline [extracellular space] <-> L-Proline [periplasm] | several | - | opdB [PP_5250] | -
PROabcpp: L-proline transport via ABC system (periplasm) | ATP [cytosol] + H2O [cytosol] + L-Proline [periplasm] -> ADP [cytosol] + H+ [cytosol] + Phosphate [cytosol] + L-Proline [cytosol] | several | - | (yhdW [PP_1297] and yhdY [PP_1299] and yhdZ [PP_1300] and yhdX [PP_1298]) or (opuA [PP_2774] and PP_2775) or (yehX [PP_0868] and (yehW [PP_0869] or PP_0871) and PP_0870) | -
PROt2rpp: L-proline reversible transport via proton symport (periplasm) | H+ [periplasm] + L-Proline [periplasm] -> H+ [cytosol] + L-Proline [cytosol] | several | - | proP [PP_2914] or proY [PP_5031] or ytnA [PP_1059] | -
PROt4pp: Na+/Proline-L symporter (periplasm) | Sodium [periplasm] + L-Proline [periplasm] -> Sodium [cytosol] + L-Proline [cytosol] | several | - | putP [PP_4946] | -
PTAtex: Pentanoate transport via diffusion (extracellular to periplasm) | Pentanoate [extracellular space] <-> Pentanoate [periplasm] | several | - | - | -
FACOAL50t2pp: Fatty-acid--CoA ligase (pentanoate / valerate transport via vectoral Co-A coupling) | ATP [cytosol] + CoA [cytosol] + H+ [periplasm] + Pentanoate [periplasm] -> AMP [cytosol] + H+ [cytosol] + Diphosphate [cytosol] + Pentanoyl-CoA [cytosol] | several | - | PP_2213 or (fadD-I [PP_4549] or fadD-II [PP_4550]) | -
PTRCtex: Putrescine transport via diffusion (extracellular to periplasm) | Putrescine [extracellular space] <-> Putrescine [periplasm] | several | - | - | -
PTRCabcpp: Putrescine transport via ABC system (periplasm) | ATP [cytosol] + H2O [cytosol] + Putrescine [periplasm] -> ADP [cytosol] + H+ [cytosol] + Phosphate [cytosol] + Putrescine [cytosol] | several | 3.6.3.31 | (PP_0411 and PP_0413 and PP_0414 and PP_0412) or (spuE [PP_5180] and spuF [PP_5179] and spuG [PP_5178] and spuH [PP_5177]) or (spuD [PP_5181] and spuF [PP_5179] and spuG [PP_5178] and spuH [PP_5177]) or (potF-II [PP_3147] and spuF [PP_5179] and spuG [PP_5178] and spuH [PP_5177]) or (potF-IV [PP_5341] and spuF [PP_5179] and spuG [PP_5178] and spuH [PP_5177]) or (potF-I [PP_0873] and spuF [PP_5179] and spuG [PP_5178] and spuH [PP_5177]) | -
PTRCt2pp: Putrescine transport in via proton symport | H+ [periplasm] + Putrescine [periplasm] -> H+ [cytosol] + Putrescine [cytosol] | several | - | puuP [PP_1229] or PP_2586 or PP_2802 | -
PTSLAtexi: 6E  Octadec 6 enoic acid transport via facilitated irreversible diffusion  extracellular to periplasm | Petroselaidic acid [extracellular space] -> Petroselaidic acid [periplasm] | several | - | PP_1689 | -
FACOAL181d6t2pp: Fatty acid CoA ligase  petroselenic acid transport via vectoral Co A coupling | ATP [cytosol] + CoA [cytosol] + H+ [periplasm] + Petroselaidic acid [periplasm] -> AMP [cytosol] + H+ [cytosol] + Diphosphate [cytosol] + Petroselenic coenzyme A [cytosol] | several | - | (fadD-I [PP_4549] or fadD-II [PP_4550]) or PP_2213 | -
PYDAMtex: Pyridoxamine transport via diffusion (extracellular) | Pyridoxamine [extracellular space] <-> Pyridoxamine [periplasm] | several | - | - | -
PYDAMtpp: Pyridoxamine import | Pyridoxamine [periplasm] -> Pyridoxamine [cytosol] | several | - | - | -
PYOVD2tex: Pyoverdine export system | ATP [cytosol] + H2O [cytosol] + Pyoverdine P putida specific [periplasm] -> ADP [cytosol] + H+ [cytosol] + Phosphate [cytosol] + Pyoverdine P putida specific [extracellular space] | several | - | ompQ [PP_4211] and pvdR [PP_4209] and pvdT [PP_4210] | -
PYOVDtex: Pyoverdine export system | ATP [cytosol] + H2O [cytosol] + Pyoverdine [periplasm] -> ADP [cytosol] + H+ [cytosol] + Phosphate [cytosol] + Pyoverdine [extracellular space] | several | - | ompQ [PP_4211] and pvdR [PP_4209] and pvdT [PP_4210] | -
PYRtex: Pyruvate transport via diffusion (extracellular to periplasm) | Pyruvate [extracellular space] <-> Pyruvate [periplasm] | several | - | - | -
QUIN2tex: Quinate transport via diffusion (extracellular to periplasm) | Quinate [extracellular space] <-> Quinate [periplasm] | several | - | oprB-III [PP_3570] | -
QUINtpp: Quinateproton symport transport | H+ [periplasm] + Quinate [periplasm] <-> H+ [cytosol] + Quinate [cytosol] | several | - | PP_2553 | -
RHA100tex: R 3 Hydroxy acid transport diffusion C100  extracellular to periplasm | 3 hydroxydecanoic acid [periplasm] <-> 3 hydroxydecanoic acid [extracellular space] | several | - | - | -
RHA100tpp: R 3 Hydroxy acid transport diffusion C100   periplasm | 3 hydroxydecanoic acid [periplasm] <-> 3 hydroxydecanoic acid [cytosol] | several | - | - | -
RHA101tex: R 3 Hydroxy acid transport diffusion C101  extracellular to periplasm | 3 Hydroxy 4Z decenic acid [periplasm] <-> 3 Hydroxy 4Z decenic acid [extracellular space] | several | - | - | -
RHA101tpp: R 3 Hydroxy acid transport diffusion C101   periplasm | 3 Hydroxy 4Z decenic acid [periplasm] <-> 3 Hydroxy 4Z decenic acid [cytosol] | several | - | - | -
RHA120tex: R 3 Hydroxy acid transport diffusion C120  extracellular to periplasm | 3 Hydroxydodecanoic acid [periplasm] <-> 3 Hydroxydodecanoic acid [extracellular space] | several | - | - | -
RHA120tpp: R 3 Hydroxy acid transport diffusion C120   periplasm | 3 Hydroxydodecanoic acid [periplasm] <-> 3 Hydroxydodecanoic acid [cytosol] | several | - | - | -
RHA121d6tex: R 3 Hydroxy acid transport diffusion C121d6  extracellular to periplasm | 3 Hydroxydodecanoic 6 en acid [periplasm] <-> 3 Hydroxydodecanoic 6 en acid [extracellular space] | several | - | - | -
RHA121d6tpp: R 3 Hydroxy acid transport diffusion C121d6   periplasm | 3 Hydroxydodecanoic 6 en acid [periplasm] <-> 3 Hydroxydodecanoic 6 en acid [cytosol] | several | - | - | -
RHA121tex: R 3 Hydroxy acid transport diffusion C121  extracellularperiplasm | 3 Hydroxydodecanoic 5 en acid [periplasm] <-> 3 Hydroxydodecanoic 5 en acid [extracellular space] | several | - | - | -
RHA121tpp: R 3 Hydroxy acid transport diffusion C121   periplasm | 3 Hydroxydodecanoic 5 en acid [periplasm] <-> 3 Hydroxydodecanoic 5 en acid [cytosol] | several | - | - | -
RHA140tex: R 3 Hydroxy acid transport diffusion C140  extracellularperiplasm | 3 Hydroxytetradecanoic acid [periplasm] <-> 3 Hydroxytetradecanoic acid [extracellular space] | several | - | - | -
RHA140tpp: R 3 Hydroxy acid transport diffusion C140   periplasm | 3 Hydroxytetradecanoic acid [periplasm] <-> 3 Hydroxytetradecanoic acid [cytosol] | several | - | - | -
RHA141d5tex: R 3 Hydroxy acid transport diffusion C141d5 extracellularperiplasm | 3 hydroxy 5Z tetradecenic acid [periplasm] <-> 3 hydroxy 5Z tetradecenic acid [extracellular space] | several | - | - | -
RHA141d5tpp: R 3 Hydroxy acid transport diffusion C141   periplasm | 3 hydroxy 5Z tetradecenic acid [periplasm] <-> 3 hydroxy 5Z tetradecenic acid [cytosol] | several | - | - | -
RHA141tex: R 3 Hydroxy acid transport diffusion C141  extracellularperiplasm | 3 hydroxy cis myristol 7 en [periplasm] <-> 3 hydroxy cis myristol 7 en [extracellular space] | several | - | - | -
RHA141tpp: R 3 Hydroxy acid transport diffusion C141   periplasm | 3 hydroxy cis myristol 7 en [periplasm] <-> 3 hydroxy cis myristol 7 en [cytosol] | several | - | - | -
RHA142tex: R 3 Hydroxy acid transport diffusion C142  extracellularperiplasm | 3 hydroxy 5Z 8Z tetradecedienic acid [periplasm] <-> 3 hydroxy 5Z 8Z tetradecedienic acid [extracellular space] | several | - | - | -
RHA142tpp: R 3 Hydroxy acid transport diffusion C142   periplasm | 3 hydroxy 5Z 8Z tetradecedienic acid [periplasm] <-> 3 hydroxy 5Z 8Z tetradecedienic acid [cytosol] | several | - | - | -
RHA160tex: R 3 Hydroxy acid transport diffusion C160  extracellularperiplasm | 3 Hydroxyhexadecanoic acid [periplasm] <-> 3 Hydroxyhexadecanoic acid [extracellular space] | several | - | - | -
RHA160tpp: R 3 Hydroxy acid transport diffusion C160   periplasm | 3 Hydroxyhexadecanoic acid [periplasm] <-> 3 Hydroxyhexadecanoic acid [cytosol] | several | - | - | -
RHA40tex: R 3 Hydroxy acid transport diffusion C40  extracellular to periplasm | (R)-3-Hydroxybutanoate [periplasm] <-> (R)-3-Hydroxybutanoate [extracellular space] | several | - | - | -
RHA40tpp: R 3 Hydroxy acid transport diffusion C40   periplasm | (R)-3-Hydroxybutanoate [periplasm] <-> (R)-3-Hydroxybutanoate [cytosol] | several | - | - | -
RHA50tex: R 3 Hydroxy acid transport diffusion C50  extracellular to periplasm | 3 Hydroxypentanoic acid [periplasm] <-> 3 Hydroxypentanoic acid [extracellular space] | several | - | - | -
RHA50tpp: R 3 Hydroxy acid transport diffusion C50   periplasm | 3 Hydroxypentanoic acid [periplasm] <-> 3 Hydroxypentanoic acid [cytosol] | several | - | - | -
RHA60tex: R 3 Hydroxy acid transport diffusion C60  extracellular to periplasm | 3 hydroxyhexanoic acid [periplasm] <-> 3 hydroxyhexanoic acid [extracellular space] | several | - | - | -
RHA60tpp: R 3 Hydroxy acid transport diffusion C60   periplasm | 3 hydroxyhexanoic acid [periplasm] <-> 3 hydroxyhexanoic acid [cytosol] | several | - | - | -
RHA70tex: R 3 Hydroxy acid transport diffusion C70  extracellular to periplasm | 3 hydroxyheptanoic acid [periplasm] <-> 3 hydroxyheptanoic acid [extracellular space] | several | - | - | -
RHA70tpp: R 3 Hydroxy acid transport diffusion C70   periplasm | 3 hydroxyheptanoic acid [periplasm] <-> 3 hydroxyheptanoic acid [cytosol] | several | - | - | -
RHA80tex: R 3 Hydroxy acid transport diffusion C80  extracellular to periplasm | 3 hydroxyoctanoic acid [periplasm] <-> 3 hydroxyoctanoic acid [extracellular space] | several | - | - | -
RHA80tpp: R 3 Hydroxy acid transport diffusion C80   periplasm | 3 hydroxyoctanoic acid [periplasm] <-> 3 hydroxyoctanoic acid [cytosol] | several | - | - | -
RHA90tex: R 3 Hydroxy acid transport diffusion C90  extracellular to periplasm | 3 hydroxynonanoic acid [periplasm] <-> 3 hydroxynonanoic acid [extracellular space] | several | - | - | -
RHA90tpp: R 3 Hydroxy acid transport diffusion C90   periplasm | 3 hydroxynonanoic acid [periplasm] <-> 3 hydroxynonanoic acid [cytosol] | several | - | - | -
RHAP100tex: R 3 Hydroxyphenyl acid transport diffusion C100  extracellularperiplasm | 3 Hydroxy 10 phenyldecanoic acid [periplasm] <-> 3 Hydroxy 10 phenyldecanoic acid [extracellular space] | several | - | - | -
RHAP100tpp: R 3 Hydroxyphenyl acid transport diffusion C100   periplasm | 3 Hydroxy 10 phenyldecanoic acid [periplasm] <-> 3 Hydroxy 10 phenyldecanoic acid [cytosol] | several | - | - | -
RHAP40tex: R 3 Hydroxyphenyl acid transport diffusion C40  extracellularperiplasm | 3 Hydroxyphenylbutanoic acid [periplasm] <-> 3 Hydroxyphenylbutanoic acid [extracellular space] | several | - | - | -
RHAP40tpp: R 3 Hydroxyphenyl acid transport diffusion C40   periplasm | 3 Hydroxyphenylbutanoic acid [periplasm] <-> 3 Hydroxyphenylbutanoic acid [cytosol] | several | - | - | -
RHAP50tex: R 3 Hydroxyphenyl acid transport diffusion C50  extracellularperiplasm | 3 Hydroxy 5 phenylpentanoic acic [periplasm] <-> 3 Hydroxy 5 phenylpentanoic acic [extracellular space] | several | - | - | -
RHAP50tpp: R 3 Hydroxyphenyl acid transport diffusion C50   periplasm | 3 Hydroxy 5 phenylpentanoic acic [periplasm] <-> 3 Hydroxy 5 phenylpentanoic acic [cytosol] | several | - | - | -
RHAP60tex: R 3 Hydroxyphenyl acid transport diffusion C60  extracellularperiplasm | 3 Hydroxy 6 phenylhexanoic acid [periplasm] <-> 3 Hydroxy 6 phenylhexanoic acid [extracellular space] | several | - | - | -
RHAP60tpp: R 3 Hydroxyphenyl acid transport diffusion C60   periplasm | 3 Hydroxy 6 phenylhexanoic acid [periplasm] <-> 3 Hydroxy 6 phenylhexanoic acid [cytosol] | several | - | - | -
RHAP70tex: R 3 Hydroxyphenyl acid transport diffusion C70  extracellularperiplasm | 3 Hydroxy 7 phenylheptanoic acid [periplasm] <-> 3 Hydroxy 7 phenylheptanoic acid [extracellular space] | several | - | - | -
RHAP70tpp: R 3 Hydroxyphenyl acid transport diffusion C70   periplasm | 3 Hydroxy 7 phenylheptanoic acid [periplasm] <-> 3 Hydroxy 7 phenylheptanoic acid [cytosol] | several | - | - | -
RHAP80tex: R 3 Hydroxyphenyl acid transport diffusion C80  extracellularperiplasm | 3 Hydroxy 8 phenyloctanoic acid [periplasm] <-> 3 Hydroxy 8 phenyloctanoic acid [extracellular space] | several | - | - | -
RHAP80tpp: R 3 Hydroxyphenyl acid transport diffusion C80   periplasm | 3 Hydroxy 8 phenyloctanoic acid [periplasm] <-> 3 Hydroxy 8 phenyloctanoic acid [cytosol] | several | - | - | -
RHAP90tex: R 3 Hydroxyphenyl acid transport diffusion C90  extracellularperiplasm | 3 Hydroxy 9 phenylnonanoic acid [periplasm] <-> 3 Hydroxy 9 phenylnonanoic acid [extracellular space] | several | - | - | -
RHAP90tpp: R 3 Hydroxyphenyl acid transport diffusion C90   periplasm | 3 Hydroxy 9 phenylnonanoic acid [periplasm] <-> 3 Hydroxy 9 phenylnonanoic acid [cytosol] | several | - | - | -
RHAT40tex: R 3 Hydroxyacetylthio acid transport diffusion C40  extracellularperiplasm | 3 Hydroxy 4 acetylthiobutanoic acid [periplasm] <-> 3 Hydroxy 4 acetylthiobutanoic acid [extracellular space] | several | - | - | -
RHAT40tpp: R 3 Hydroxyacetylthio acid transport diffusion C40   periplasm | 3 Hydroxy 4 acetylthiobutanoic acid [periplasm] <-> 3 Hydroxy 4 acetylthiobutanoic acid [cytosol] | several | - | - | -
RHAT60tex: R 3 Hydroxyacetylthio acid transport diffusion C60  extracellularperiplasm | 3 Hydroxy 6acetylthiohexanoic acid [periplasm] <-> 3 Hydroxy 6acetylthiohexanoic acid [extracellular space] | several | - | - | -
RHAT60tpp: R 3 Hydroxyacetylthio acid transport diffusion C60   periplasm | 3 Hydroxy 6acetylthiohexanoic acid [periplasm] <-> 3 Hydroxy 6acetylthiohexanoic acid [cytosol] | several | - | - | -
RIBtex: Ribose transport via diffusion (extracellular to periplasm) | D-Ribose [extracellular space] <-> D-Ribose [periplasm] | several | - | - | -
RIBabcpp: D-ribose transport via ABC system (periplasm) | ATP [cytosol] + H2O [cytosol] + D-Ribose [periplasm] -> ADP [cytosol] + H+ [cytosol] + Phosphate [cytosol] + D-Ribose [cytosol] | several | 3.6.3.17 | rbsA-I [PP_2455] and rbsB [PP_2454] and rbsC [PP_2456] and rbsD [PP_2459] | -
SELtex: Selenate transport via diffusion (extracellular to periplasm) | Selenate [extracellular space] <-> Selenate [periplasm] | several | - | - | -
SELabcpp: Selenatenate transport via ABC system (periplasm) | ATP [cytosol] + H2O [cytosol] + Selenate [periplasm] -> ADP [cytosol] + H+ [cytosol] + Phosphate [cytosol] + Selenate [cytosol] | several | - | (tauA [PP_0233] and tauB-II [PP_0232] and tauC [PP_0231]) or (ssuA [PP_0237] and ssuB [PP_0240] and ssuC [PP_0239]) or (cysA [PP_5168] and sbp-II [PP_5171] and cysU [PP_5170] and sbp-I [PP_4305]) or (cysA [PP_5168] and sbp-II [PP_5171] and cysU [PP_5170] and cysW [PP_5169]) | -
SERtex: L-serine transport via diffusion (extracellular to periplasm) | L-Serine [extracellular space] <-> L-Serine [periplasm] | several | - | - | -
SERt2rpp: L-serine reversible transport via proton symport (periplasm) | H+ [periplasm] + L-Serine [periplasm] <-> H+ [cytosol] + L-Serine [cytosol] | several | - | sdaC [PP_3589] | -
SERt4pp: L-serine via sodium symport (periplasm) | Sodium [periplasm] + L-Serine [periplasm] -> Sodium [cytosol] + L-Serine [cytosol] | several | - | sstT [PP_2443] | -
SHEMEtonex: Siroheme ton dependend transport system  extracellular to periplasm | H+ [periplasm] + Siroheme [extracellular space] -> H+ [cytosol] + Siroheme [periplasm] | several | - | PP_1006 and (exbB [PP_5306] and exbD [PP_5307] and tonB [PP_5308]) | -
SHEME2abcpp: Siroheme transport via ABC system  periplasm to cytosol | ATP [cytosol] + H2O [cytosol] + Siroheme [periplasm] -> ADP [cytosol] + H+ [cytosol] + Phosphate [cytosol] + Siroheme [cytosol] | several | - | PP_4689 and hmuV [PP_4687] and PP_4688 and PP_4686 | -
SKMtex: Shikimate transport via diffusion (extracellular to periplasm) | Shikimate [extracellular space] <-> Shikimate [periplasm] | several | - | - | -
SKMt2pp: Shikimate transport in via proton symport (periplasm) | H+ [periplasm] + Shikimate [periplasm] -> H+ [cytosol] + Shikimate [cytosol] | several | - | PP_2553 | -
SO2tex: SO2 transport via diffusion (extracellular to periplasm) | Sulfur dioxide [extracellular space] <-> Sulfur dioxide [periplasm] | several | - | - | -
SO2tpp: SO2 transport via diffusion (periplasm) | Sulfur dioxide [periplasm] <-> Sulfur dioxide [cytosol] | several | - | PP_s0001 | -
SO3tex: Sulfite transport via diffusion (extracellular to periplasm) | Sulfite [extracellular space] <-> Sulfite [periplasm] | several | - | - | -
SO3abcpp: Sulfite transport via ABC system (periplasm) | ATP [cytosol] + H2O [cytosol] + Sulfite [periplasm] -> ADP [cytosol] + H+ [cytosol] + Phosphate [cytosol] + Sulfite [cytosol] | several | - | (cysA [PP_5168] and cysU [PP_5170] and cysW [PP_5169] and sbp-I [PP_4305]) or (cysA [PP_5168] and sbp-II [PP_5171] and cysU [PP_5170] and cysW [PP_5169]) | -
SO4tex: Sulfate transport via diffusion (extracellular to periplasm) | Sulfate [extracellular space] <-> Sulfate [periplasm] | several | - | - | -
SO4t2pp: Sulfate transport in via proton symport (periplasm to cytoplasm) | H+ [periplasm] + Sulfate [periplasm] -> H+ [cytosol] + Sulfate [cytosol] | several | - | PP_0718 or PP_1407 | -
SO4t4pp_1: Sulfate transport via sodium symport | Sodium [periplasm] + Sulfate [periplasm] -> Sodium [cytosol] + Sulfate [cytosol] | several | - | yfbS [PP_3931] | -
SULabcpp: Sulfate transport via ABC system (periplasm) | ATP [cytosol] + H2O [cytosol] + Sulfate [periplasm] -> ADP [cytosol] + H+ [cytosol] + Phosphate [cytosol] + Sulfate [cytosol] | several | 3.6.3.25 | (cysA [PP_5168] and sbp-II [PP_5171] and cysU [PP_5170] and cysW [PP_5169]) or (cysA [PP_5168] and cysU [PP_5170] and cysW [PP_5169] and sbp-I [PP_4305]) | -
SPMDtex: Spermidine transport via diffusion (extracellular to periplasm) | Spermidine [extracellular space] <-> Spermidine [periplasm] | several | - | - | -
SPMDabcpp: Spermidine transport via ABC system (periplasm) | ATP [cytosol] + H2O [cytosol] + Spermidine [periplasm] -> ADP [cytosol] + H+ [cytosol] + Phosphate [cytosol] + Spermidine [cytosol] | several | 3.6.3.31 | PP_0411 and PP_0413 and PP_0414 and PP_0412 | -
SUCCtex: Succinate transport via diffusion (extracellular to periplasm) | Succinate [extracellular space] <-> Succinate [periplasm] | several | - | - | -
SUCCt2_2pp: Succinate transport via proton symport (2 H) (periplasm) | 2 H+ [periplasm] + Succinate [periplasm] -> 2 H+ [cytosol] + Succinate [cytosol] | several | - | dctA-I [PP_1188] or dctA-II [PP_2056] or dctA-III [PP_2255] | -
SULFACtex: Sulfoaceate transport via diffusion (extracellular to periplasm) | Sulfoacetate [extracellular space] <-> Sulfoacetate [periplasm] | several | - | oprE [PP_0234] | -
SULFACabcpp: Sulfoacetate transport via ABC system (periplasm) | ATP [cytosol] + H2O [cytosol] + Sulfoacetate [periplasm] -> ADP [cytosol] + H+ [cytosol] + Phosphate [cytosol] + Sulfoacetate [cytosol] | several | - | (tauA [PP_0233] and tauB-II [PP_0232] and tauC [PP_0231]) or (ssuA [PP_0237] and ssuB [PP_0240] and ssuC [PP_0239]) | -
T4HCINNMtex: T4HCINNM transport via diffusion  extracellular to periplasm | Trans 4 Hydroxycinnamate [extracellular space] <-> Trans 4 Hydroxycinnamate [periplasm] | several | - | - | -
T4HCINNMtpp: T4HCINNM transport via diffusion  periplasm | Trans 4 Hydroxycinnamate [periplasm] <-> Trans 4 Hydroxycinnamate [cytosol] | several | - | - | -
TAURtex: Taurine transport via diffusion (extracellular to periplasm) | Taurine [extracellular space] <-> Taurine [periplasm] | several | - | oprE [PP_0234] | -
TAURabcpp: Taurine transport via ABC system (periplasm) | ATP [cytosol] + H2O [cytosol] + Taurine [periplasm] -> ADP [cytosol] + H+ [cytosol] + Phosphate [cytosol] + Taurine [cytosol] | several | 3.6.3.36 | (tauA [PP_0233] and tauB-II [PP_0232] and tauC [PP_0231]) or (ssuA [PP_0237] and ssuB [PP_0240] and ssuC [PP_0239]) | -
TCYNTtex: Thiocyanate transport via diffusion (extracellular to periplasm) | Thiocyanate [extracellular space] <-> Thiocyanate [periplasm] | several | - | - | -
TCYNTtpp: Thiocyanate transport via diffusion  periplasm to periplasm | Thiocyanate [periplasm] <-> Thiocyanate [cytosol] | several | - | PP_s0001 | -
TDSR1: Thiol:disulfide reductase (DsbC) | Protein disulfide isomerase II (oxidized) [periplasm] + Fused thiol:disulfide interchange protein (reduced) [cytosol] -> Protein disulfide isomerase II (reduced) [periplasm] + Fused thiol:disulfide interchange protein (oxidized) [cytosol] | several | - | (dsbC [PP_1469] and dsbD-I [PP_0561]) or (dsbC [PP_1469] and dsbD-II [PP_4235]) | -
TDSR2: Thiol:disulfide reductase (DsbG) | Fused thiol:disulfide interchange protein (reduced) [cytosol] + Periplasmic disulfide isomerase/thiol-disulphide oxidase (oxidized) [periplasm] -> Fused thiol:disulfide interchange protein (oxidized) [cytosol] + Periplasmic disulfide isomerase/thiol-disulphide oxidase (reduced) [periplasm] | several | - | (dsbD-II [PP_4235] and dsbG [PP_4237]) or (dsbD-I [PP_0561] and dsbG [PP_4237]) | -
THD2pp: NAD(P) transhydrogenase (periplasm) | 2 H+ [periplasm] + NADH [cytosol] + NADP+ [cytosol] -> 2 H+ [cytosol] + NAD+ [cytosol] + NADPH [cytosol] | several | 1.6.1.1 | (pntB [PP_0155] and pntAA [PP_0156]) or sthA [PP_2151] | -
THRtex: L-threonine transport via diffusion (extracellular to periplasm) | L-Threonine [extracellular space] <-> L-Threonine [periplasm] | several | - | - | -
THRabcpp: L-threonine transport via ABC system (periplasm) | ATP [cytosol] + H2O [cytosol] + L-Threonine [periplasm] -> ADP [cytosol] + H+ [cytosol] + Phosphate [cytosol] + L-Threonine [cytosol] | several | - | livF-I [PP_1137] and livG [PP_1138] and livM [PP_1139] and livH [PP_1140] and livK [PP_1141] | -
THRt2pp: L-threonine efflux transport via proton antiport (periplasm) | H+ [periplasm] + L-Threonine [cytosol] -> H+ [cytosol] + L-Threonine [periplasm] | several | - | rhtA [PP_2239] | -
THRt4pp: L-threonine  via sodium symport (periplasm) | Sodium [periplasm] + L-Threonine [periplasm] -> Sodium [cytosol] + L-Threonine [cytosol] | several | - | sstT [PP_2443] | -
THYMtex: Thymine transport via diffusion (extracellular to periplasm) | Thymine [extracellular space] <-> Thymine [periplasm] | several | - | - | -
THYMt4pp: Thymine transport out via proton antiport  periplasm | H+ [periplasm] + Thymine [periplasm] -> H+ [cytosol] + Thymine [cytosol] | several | - | pydP [PP_4035] | -
TRPtex: L-tryptophan transport via diffusion (extracellular to periplasm) | L-Tryptophan [extracellular space] <-> L-Tryptophan [periplasm] | several | - | - | -
TRPt2rpp: L-tryptophan reversible transport via proton symport (periplasm) | H+ [periplasm] + L-Tryptophan [periplasm] <-> H+ [cytosol] + L-Tryptophan [cytosol] | several | - | aroP-I [PP_0927] or yhhS [PP_4492] | -
TSULtex: Thiosulfate transport via diffusion (extracellular to periplasm) | Thiosulfate [extracellular space] <-> Thiosulfate [periplasm] | several | - | - | -
TSULabcpp: Thiosulfate transport via ABC system (periplasm) | ATP [cytosol] + H2O [cytosol] + Thiosulfate [periplasm] -> ADP [cytosol] + H+ [cytosol] + Phosphate [cytosol] + Thiosulfate [cytosol] | several | 3.6.3.25 | (cysA [PP_5168] and sbp-II [PP_5171] and cysU [PP_5170] and cysW [PP_5169]) or (cysA [PP_5168] and cysU [PP_5170] and cysW [PP_5169] and sbp-I [PP_4305]) | -
TTDCAtexi: Tetradecanoate transport via facilitated irreversible diffusion (extracellular to periplasm) | Tetradecanoate (n-C14:0) [extracellular space] -> Tetradecanoate (n-C14:0) [periplasm] | several | - | PP_1689 | -